CS (citrate synthase)
Signalling relations curated in SPIKE. Organism: Homo sapiens.

Upstream: MIR122 inhibits (-) CS. Luciferase activity assay [Tsai 2009, PMID 19296470]
Interacts with: ARF6 (Y2H) [PMID 17145710]; EIF6 (Y2H) [PMID 17145710]; MCC (Y2H) [PMID 17145710]; MDH2 (IP) [PMID 16189514]; SGK1 (Y2H) [PMID 17145710]; CRYAB (IP) [PMID 16189514]; PRPF40A (IP) [PMID 16713569]; TRAF6 (Y2H) [PMID 17145710]; HLA-B (Y2H) [PMID 17145710]; ATP6V0D1 (IP) [PMID 16713569]; TAB2 (IP) [PMID 14743216]